Reaction: 1-octadecanoyl-2-9,12,15-octadecatrienoyl-sn-glycerol-3-phosphate + choline = Phosphatidylcholine(18:0/18:3(9Z,12Z,15Z)) + H2O
Not balanced or not checked.
Compounds:
- 1-octadecanoyl-2-9,12,15-octadecatrienoyl-sn-glycerol-3-phosphate (MNXM1093548; biggM:pa180183n3)
- choline (MNXM90; chebi:15354), C5H14NO, charge 1, SMILES C[N+](C)(C)CCO
- Phosphatidylcholine(18:0/18:3(9Z,12Z,15Z)) (MNXM1093753; biggM:pc180183n3)
- H2O (WATER; mnx:WATER), H2O, charge 0, SMILES [H]O[H]

The same reaction in each source database:
- BiGG: Choline C5H14NO + H+ + 1-octadecanoyl-2-9,12,15-octadecatrienoyl-sn-glycerol-3-phosphate = H2O H2O + Phosphatidylcholine(18:0/18:3(9Z,12Z,15Z))

Names: Phospholipase D (18:0/18:3(9Z,12Z,15Z)) (phosphatidylcholine)

Source identifiers: BiGG PLDPC_STC_ALNA_c
MetaNetX MNXR162169
